Class: enzyme

Ligands:
Approved drug: bosutinib (inhibitor; pIC50 7.3; human; PMID 19039322)
DDR1/2 inhibitor 5n (inhibitor, inhibition; pKd 8.0; human; PMID 30075624)

Target: serine/threonine kinase 10
Family: SLK subfamily
Genes: human STK10; mouse Stk10; rat Stk10